MNXR136971: 4-Hydroxy-benzyl alcohol exchange

Reaction: salicylate (MNXM730078) [side 1] = salicylate (MNXM730078) [side 2]
Mass and charge balanced. Transport between compartments.

The same reaction in each source database:
- BiGG EX_salc_e (4-Hydroxy-benzyl alcohol exchange): Salicylate [model boundary] = Salicylate [extracellular]
- BiGG SALCt: Salicylate [cytosol] = Salicylate [extracellular]
- ModelSEED rxn12401 (transport of salicylate [extraorganism-cytosol](passive); TRANS-RXN-CPD-110; transport of salicylate (passive)): SALC [outside] = SALC [inside]
